MNXR158475: Very-Long-Chain 3-Oxoacyl Coenzyme A Synthase

Reaction: heptadecanoyl-CoA (MNXM1104779) + malonyl-CoA (MNXM1106093) + 5 H(+) (MNXM1) = CO2 (MNXM13) + CoA (MNXM727276) + 3-Oxononadecanoyl Coenzyme A (MNXM744552)
Mass and charge balanced.
Compounds:
- heptadecanoyl-CoA (MNXM1104779; chebi:74307), C38H64N7O17P3S, charge -4, SMILES CCCCCCCCCCCCCCCCC(=O)SCCNC(=O)CCNC(=O)[C@H](O)C(C)(C)COP(=O)([O-])OP(=O)([O-])OC[C@H]1O[C@@H](N2C=NC3=C2N=CN=C3N)[C@H](O)[C@@H]1OP(=O)([O-])[O-]
- malonyl-CoA (MNXM1106093; chebi:57384), C24H33N7O19P3S, charge -5, SMILES CC(C)(COP(=O)([O-])OP(=O)([O-])OC[C@H]1O[C@@H](N2C=NC3=C2N=CN=C3N)[C@H](O)[C@@H]1OP(=O)([O-])[O-])[C@@H](O)C(=O)NCCC(=O)NCCSC(=O)CC(=O)[O-]
- H(+) (MNXM1; mnx:PROTON), H, charge 1, SMILES [H+]
- CO2 (MNXM13; chebi:16526), CO2, charge 0, SMILES O=C=O
- CoA (MNXM727276; chebi:57287), C21H32N7O16P3S, charge -4, SMILES CC(C)(COP(=O)([O-])OP(=O)([O-])OC[C@H]1O[C@@H](N2C=NC3=C2N=CN=C3N)[C@H](O)[C@@H]1OP(=O)([O-])[O-])[C@@H](O)C(=O)NCCC(=O)NCCS
- 3-Oxononadecanoyl Coenzyme A (MNXM744552; biggM:M00887), C40H70N7O18P3S, charge 0, SMILES CCCCCCCCCCCCCCCCC(=O)CC(=O)SCCNC(=O)CCNC(=O)[C@H](O)C(C)(C)COP(=O)(O)OP(=O)(O)OC[C@H]1O[C@@H](N2C=NC3=C2N=CN=C3N)[C@H](O)[C@@H]1OP(=O)(O)O

The same reaction in each source database:
- BiGG HMR_2259 (Very-Long-Chain 3-Oxoacyl Coenzyme A Synthase): CO2 CO2 + Coenzyme A + 3-Oxononadecanoyl Coenzyme A = H+ + Malonyl CoA C24H33N7O19P3S + Heptadecanoyl coa
- VMH HMR_2259: h + heptadecanoyl coa + Malonyl-CoA => Carbon dioxide + Coenzyme A + 3-Oxononadecanoyl Coenzyme A
